Pathway figure: The multiple functions of PE
Paper: The Unique Structure of Haemophilus influenzae Protein E Reveals Multiple Binding Sites for Host Factors. Birendra Singh, et al. Infect Immun. 2013 Mar;81(3):801-814. PMC3584867, F9
Possible Homo sapiens genes, matched automatically to the figure's text: PLG, C5, C6, C9

Caption: Schematic representation of the multiple functions of PE. (Left) H. influenzae PE interacts with the host epithelium. The PE molecule mediates binding to the epithelial surface utilizing a hitherto unknown receptor. This interaction contributes to bacterial adhesion and induction of a proinflammatory response by the epithelial cells. PE binds to Ln, which contributes to adhesion of H. influenzae to the basement membrane and the host ECM. In addition to Ln, H. influenzae binds plasminogen by using PE. When plasminogen is bound to PE, it is converted into active plasmin by host urokinase plasminogen activator (uPA) or tissue plasminogen activator (tPA). Active plasmin may help in bacterial invasion and degradation of the ECM. (Right) PE inhibits the MAC at the surface of H. influenzae, which is accomplished by the binding of Vn. Vitronectin is a well-known complement regulator that inhibits the terminal complement pathway by interacting with the C5b-7 complex assembly and also inhibits C9 polymerization during formation of a lytic pore. PE is able to bind both Ln and Vn at the same time, and the two ligands do not interfere with each other; thus, adhesion and MAC inhibition can be carried out simultaneously.
